Compound: 2-Amino-3-methylimidazo[4,5-f]quinoline
KEGG compound C19180
Also called: IQ

[Properties]
- Formula: C11H10N4
- Exact mass: 198.0905
- Mol weight: 198.22

[Pathways]
- Chemical carcinogenesis - DNA adducts (map05204)

[Networks]
- DNA adduct formation (cancer) (nt06250)

[Cross-references]
- CAS: 76180-96-6
- PubChem: 124489852
- PDB-CCD: GIQ[PDBj]
